Automatic matches of the figure's words to Homo sapiens gene names (unchecked): CYP11A1, STS, HSD17B3, CYP17A1, AKR1C3, HSD17B2, CYP19A1, SRD5A1, AKR1C2, AKR1C1, UGT2B15, CYP7B1, UGT2B17

Caption: The classical and back-door pathways of androgen biosynthesis. In the classical pathway (solid gray arrow), C21 precursors (pregnenolone and progesterone) are converted to the C19 adrenal androgens dihydroepiandrosterone (DHEA) and androstenedione (AED) by the sequential hydroxylase and lyase activities of CYP17A1. Circulating adrenal androgens (including the sulfated form of DHEA, DHEA-S), enter the prostate and can be converted to testosterone by a series of reactions involving the activity of HSD3B, HSD17B and AKR1C enzymes. Testosterone is then converted to the potent androgen DHT by the activity of SRD5A. In the back-door pathway to DHT synthesis (short gray arrows), C21 precursors are first acted upon by SRD5A and the reductive 3α-hydroxysteroid dehydrogenase (3α-HSD) activity of AKR1C family members, followed by conversion to C19 androgens via the lyase activity of CYP17A, and subsequently to dihydrotestosterone (DHT) by the action of HSD17B3 and an oxidative 3α-HSD enzyme.
Paper: Intracrine androgen metabolism in prostate cancer progression: mechanisms of castration resistance and therapeutic implications. Elahe A. Mostaghel, et al. Best Pract Res Clin Endocrinol Metab. ;22(2):243-258. PMC2474812, F1
Pathway figure: Classical and back-door pathways of androgen biosynthesis
